SNR14 (SGD:S000006499)
Organism: Saccharomyces cerevisiae S288C
Type: Gene Ontology causal activity model

Annotated activities:
- SNR14 acts in mRNA splicing, via spliceosome [author statement supported by traceable reference: PMID 7862121]
- SNR14 has snRNA binding; input SNR6 [physical interaction: PMID 2440583]
Other statements:
- SNR14 (part of U4/U6 x U5 tri-snRNP complex) [direct assay: PMID 10449419]
- SNR14 (part of spliceosomal complex) [direct assay: PMID 2962902]